# sugiol synthase
EC 1.14.14.65
Class: Oxidoreductases > Acting on paired donors, with incorporation or reduction of molecular oxygen > With reduced flavin or flavoprotein as one donor, and incorporation of one atom of oxygen into the other donor
Systematic name: ferruginol,[reduced NADPH---hemoprotein reductase]:oxygen oxidoreductase (sugiol-forming)
Also called: CYP76AH3

## Reaction
  ferruginol + 2 [reduced NADPH---hemoprotein reductase] + 2 O2 = sugiol + 2 [oxidized NADPH---hemoprotein reductase] + 3 H2O

## Reactions in KEGG
  11-Hydroxyferruginol + 2 [Reduced NADPH---hemoprotein reductase] + 2 Oxygen <=> 11-Hydroxysugiol + 2 [Oxidized NADPH---hemoprotein reductase] + 3 H2O (R11990)
  Ferruginol + 2 [Reduced NADPH---hemoprotein reductase] + 2 Oxygen <=> Sugiol + 2 [Oxidized NADPH---hemoprotein reductase] + 3 H2O (R11977)

## Substrates
  ferruginol; [reduced NADPH---hemoprotein reductase]; O2

## Products
  sugiol; [oxidized NADPH---hemoprotein reductase]; H2O

## Pathways
  Diterpenoid biosynthesis (map00904)
  Biosynthesis of secondary metabolites (map01110)

## Comment
  A cytochrome P-450 (heme-thiolate) protein isolated from the plant Salvia miltiorrhiza (danshen). The enzyme also oxidizes 11-hydroxyferruginol to 11-hydroxysugiol. It also oxidizes at C-12 of ferruginol (EC 1.14.14.60 ferruginol monooxygenase).

## Orthologs
  ferruginol monooxygenase / sugiol synthase (CYP76AH3, K22635)

## History
  EC 1.14.14.65 created 2018

## References
  Guo J et al. Cytochrome P450 promiscuity leads to a bifurcating biosynthetic pathway for tanshinones. New Phytol 210:525-34 (2016) PMID:26682704
